SCO3812 regulon
Streptomyces griseus subsp. griseus NBRC 13350, RegPrecise 3

Biological process: Multidrug efflux
Regulator family: GntR/Others
Regulator locus tag: SGR_2259
Regulog: SCO3812 - Streptomycetaceae
Regulator type: Transcription factor
Size: 2 genes in 1 operons
Method: comparative genomics reconstruction; positions are relative to the first gene's start codon

Regulated operons:
Operon SCO3813-SCO3812
  Site: TTGTTCTACTAGCATGCGAACAA at -116 (score 5.5)
  SCO3813 (SGR_2260): putative membrane protein
  SCO3812 (SGR_2259): Transcriptional regulator, GntR family
